SynGO synapse annotation of Cap2
Organism: Mus musculus
Type: Gene Ontology causal activity model
Rationale: Figure 6B: Immunocytochemistry study shows an increase in F-actin accumulation in the soma and neurite processes in CAP2 mutant. Quantification of WT and CAP2 mutant neurons with this aberrant pattern of F-actin distribution indicated defective F-actin distribution in CAP2 mutant phenotype. Figure 6C: Quantification of F-actin fluorescence intensity indicated an increased F-actin accumulation in CAP2 mutant as compared to WT. CAP is known to play a role in dissociation of the cofilin-G-actin-ADP complex for actin polymerisation (Moriyama and Yahara, 2002). To study if CAP2 interacts with cofilin in neurons: Figure 8: Pull-down assays with varying concentrations of GST-CAP2 and purified n-cofilin indicated an interaction between the proteins. Figure 9A: Western Blotting showed that the amount of phosphorylated n-cofilin was lower in CAP2 mutants as compared to WT. Figure 9B: Immunofluorescence analysis also revealed a lower intensity of phosphorylated n-cofilin in CAP2 mutants as compared to WT. Figure 9C: Immunohistochemistry showed that CAP2 mutant had an aberrant pattern of n-cofilin distribution in the form of cytoplasmic aggregates as compared to the normal distribution in the cytoplasm and nucleus in case of WT Taken together, CAP2 mutants demonstrate actin accumulation and impaired actin dynamics (in terms of F-actin and activated n-cofilin distribution) The SynGO term presynaptic cytoskeletal organisation was used based on the co-localisation studies of CAP2 with synapsin I (shows overlap in the presynaptic terminal, Supplementary S1C, D) and PSD-95 (localises adjacent to PSD-95, Figure 1E) The 'regulate' box was ticked because CAP2 affects the amount of phosphorylated n-coffilin (Figure 9A).. Experimental description: CAP2 mutant mice were generated by a gene trap approach (Peche et al., 2013).

Annotated activities:
1. activity of Cap2 [cell fractionation, cell-based assay, confocal microscopy, direct assay, immunodetection assay, knockout, qualitative western immunoblotting: PMID 27507934]
   part of: presynaptic actin cytoskeleton organization (occurs in cerebral cortex) [PMID 27507934]

Gene products: Cap2